A compound

[Properties]
* Formula: C9H9NO6
* Exact mass: 227.0430
* Mol weight: 227.17

[Reactions]
* 5-(2'-Formylethyl)-4,6-dihydroxypicolinate + NAD+ + H2O <=> this compound + NADH + H+ (R04916, EC 1.2.1.-)
* 5-(2'-Formylethyl)-4,6-dihydroxypicolinate + NADP+ + H2O <=> this compound + NADPH + H+ (R04917, EC 1.2.1.-)

[Pathways]
* Tryptophan metabolism (map00380)

The compound described above: 5-(2'-Carboxyethyl)-4,6-dihydroxypicolinate
KEGG compound C05655
Also called: 5-(beta-Carboxyethyl)-4,6-dihydroxypicolinate

[Cross-references]
* PubChem: 7966
* ChEBI: 2009 86004
* NIKKAJI: J2.756.686C
